Reaction: Molybdopterin + MocA <-> Enzyme-ligand complex (SABIO-RK)

Also curated for: Escherichia coli EC 2.7.7.76 molybdenum cofactor cytidylyltransferase (PMID 19542235).